INO 1001
Rattus norvegicus, Comparative Toxicogenomics Database, MeSH C491685

INO 1001 results in decreased activity of protein:
- Parp1 (PMID 15829224)

Interactions in context:
- INO 1001 inhibits the reaction [Hydrogen Peroxide results in increased cleavage of CASP3 protein] (PMID 16505238)
- INO 1001 inhibits the reaction [Hydrogen Peroxide results in increased cleavage of CASP9 protein] (PMID 16505238)
- [INO 1001 results in decreased activity of PARP1 protein] which results in decreased abundance of Poly Adenosine Diphosphate Ribose (PMID 15829224)

Effects on cell and tissue processes:
- INO 1001 inhibits the reaction [AGT protein results in increased protein poly-ADP-ribosylation], in Aorta (PMID 15502880)
- INO 1001 inhibits the reaction [AGT protein inhibits the reaction [Acetylcholine results in increased vasodilation]], in Aorta, Thoracic (PMID 15502880)
